# Tenapanor (USAN/INN)
KEGG drug D11652

[Properties]
* Formula: C50H66Cl4N8O10S2
* Exact mass: 1142.3097
* Mol weight: 1145.0486

[Efficacy]
* Constipation-related diseases agent, Sodium/hydrogen exchanger 3 inhibitor

[Targets]
* SLC9A3 (NHE3)

[Pathways of the targets]
* Mineral absorption (hsa04978)

[Metabolism]
* Enzyme: CYP3A4, CYP3A5

[Class]
* Metabolizing enzyme substrate
* DG01633  CYP3A/CYP3A4 substrate
* DG02913  CYP3A4 substrate
* DG02925  CYP3A5 substrate

[Classification]
* Anatomical Therapeutic Chemical (ATC) classification > A ALIMENTARY TRACT AND METABOLISM > A06 DRUGS FOR CONSTIPATION > A06A DRUGS FOR CONSTIPATION > A06AX Other drugs for constipation > A06AX08 Tenapanor
* Drug groups > Metabolizing enzyme substrate > DG01633  CYP3A/CYP3A4 substrate > DG02913  CYP3A4 substrate > DG03072  Tenapanor
* Drug groups > Metabolizing enzyme substrate > DG02925  CYP3A5 substrate > DG03072  Tenapanor
* Target-based classification of drugs > Transporters > Solute carrier family > SLC9 > SLC9A3 (NHE3)
* Drug metabolizing enzymes and transporters [br08309.html] > Drug metabolizing enzymes

[Comment]
* ATC code: A06AX08
* Chemical structure group: DG03072
* Product (DG03072): D11653<JP/US>

[Cross-references]
* CAS: 1234423-95-0
* PubChem: 405226519
